Relations of Homo sapiens GLIS1 in Comparative Toxicogenomics Database, through Pathway Commons
Pathway Commons computed the links between genes from records about chemicals. Many just mean that two genes share a chemical or a treatment in the cited papers.

GLIS1 has its expression controlled by PPARA [PMID 19710929].
GLIS1 has its state changed by AQP7 [PMID 11972053, 32406909]; AQP9 [PMID 11972053, 19341753, 32406909]; AS3MT [PMID 28537708, 32406909]; CTSL [PMID 23968587, 32406909]; GSTO1 [PMID 16930657, 32406909]; PNP [PMID 12928150, 19248796, 32406909]; SLCO1B1 [PMID 16479312, 32406909].
GLIS1 is affected by Aflatoxin B2 alpha [PMID 30157460]; CGP 52608 [PMID 28238834]; Lactic Acid [PMID 30851411]; Resveratrol [PMID 23557933]; aflatoxin B1 [PMID 22100608, 30157460]; arsenite(3-) [PMID 32406909]; atrazine [PMID 22378314]; benzo[a]pyrene [PMID 27901495, 30157460]; benzo[e]pyrene [PMID 30157460]; bisphenol A [PMID 31601247]; crocidolite asbestos [PMID 17331233]; fonofos [PMID 22847954]; formaldehyde [PMID 27905399]; methapyrilene [PMID 30157460]; niclosamide [PMID 36318118]; parathion [PMID 22847954]; pirinixic acid [PMID 19710929]; terbufos [PMID 22847954]; valproic acid [PMID 29154799].
GLIS1 is in a complex with G3BP1; RORA.